Reaction: L-lysine + O2 + H2O = NH4(+) + H2O2 + 6-amino-2-oxohexanoate
Mass and charge balanced.

The same reaction in each source database:
- BiGG: Hydrogen peroxide + Ammonium + 6-Amino-2-oxohexanoate = H2O H2O + O2 O2 + L-Lysine
- BiGG: Hydrogen peroxide + Ammonium + 6-Amino-2-oxohexanoate = H2O H2O + L-Lysine + O2 O2
- KEGG: L-Lysine + Oxygen + H2O <=> 6-Amino-2-oxohexanoate + Ammonia + Hydrogen peroxide
- MetaCyc: L-lysine + H2O + dioxygen => 6-amino-2-oxohexanoate + ammonium + hydrogen peroxide
- Rhea: L-lysine + O2 + H2O = 6-amino-2-oxohexanoate + H2O2 + NH4(+)
- SABIO-RK: H2O + L-Lysine + O2 = NH3 + H2O2 + 6-Amino-2-oxohexanoate
- ModelSEED: H2O + O2 + L-Lysine = NH3 + H2O2 + 2-Oxo-6-aminocaproate
- ModelSEED: H2O + O2 + L-Lysine = H2O2 + 2-Oxo-6-aminocaproate + NH4+
- VMH: O2 + Water + L-lysine => Hydrogen peroxide + Ammonium + 6-amino-2-oxohexanoic acid

Names: L-lysine oxidase, peroxisomal; L-lysine oxidase,peroxisomal1.4.3.14; L-lysine:oxygen 2-oxidoreductase (deaminating); L-Lysine:oxygen oxidoreductase(deaminating); L-lysine alpha-oxidase; L-lysine oxidase; L-lysyl-alpha-oxidase; R00447; L-amino-acid oxidase
EC numbers: 1.4.3.14 (L-lysine oxidase); 1.4.3.2 (L-amino-acid oxidase)
Source identifiers: BiGG LYSOXp, BiGG LYSOXp_1, KEGG R00447, MetaCyc L-LYSINE-OXIDASE-RXN, Rhea 14437, SABIO-RK 887, ModelSEED rxn00310, ModelSEED rxn45488, VMH LYSOXp
MetaNetX MNXR188329
